Pathway: UMP biosynthesis via de novo pathway
Organism: Mycobacterium tuberculosis (strain CDC 1551 / Oshkosh)

Class: Pyrimidine metabolism

Sub-pathway: (S)-dihydroorotate from bicarbonate
Step 1 of 3: Carbamoyl phosphate synthase small chain, gene carA (MT1427), UniProt P9WPK4, EC 6.3.5.5
  hydrogencarbonate + L-glutamine + 2 ATP + H2O = carbamoyl phosphate + L-glutamate + 2 ADP + phosphate + 2 H(+) [RHEA:18633]
  L-glutamine + H2O = L-glutamate + NH4(+) [RHEA:15889]
  Function: Small subunit of the glutamine-dependent carbamoyl phosphate synthetase (CPSase). CPSase catalyzes the formation of carbamoyl phosphate from the ammonia moiety of glutamine, carbonate, and phosphate donated by ATP, constituting the first step of 2 biosynthetic pathways, one leading to arginine and/or urea and the other to pyrimidine nucleotides. The small subunit (glutamine amidotransferase) binds and cleaves glutamine to supply the large subunit with the substrate ammonia.
  Evidence for the pathway: by sequence model
Step 1 of 3: Carbamoyl phosphate synthase large chain, gene carB (MT1428), UniProt P9WPK2, EC 6.3.4.16, 6.3.5.5
  hydrogencarbonate + L-glutamine + 2 ATP + H2O = carbamoyl phosphate + L-glutamate + 2 ADP + phosphate + 2 H(+) [RHEA:18633]
  hydrogencarbonate + NH4(+) + 2 ATP = carbamoyl phosphate + 2 ADP + phosphate + 2 H(+) [RHEA:18029]
  Cofactors: Mg(2+), Mn(2+)
  Function: Large subunit of the glutamine-dependent carbamoyl phosphate synthetase (CPSase). CPSase catalyzes the formation of carbamoyl phosphate from the ammonia moiety of glutamine, carbonate, and phosphate donated by ATP, constituting the first step of 2 biosynthetic pathways, one leading to arginine and/or urea and the other to pyrimidine nucleotides. The large subunit (synthetase) binds the substrates ammonia (free or transferred from glutamine from the small subunit), hydrogencarbonate and ATP and carries out an ATP-coupled ligase reaction, activating hydrogencarbonate by forming carboxy phosphate which reacts with ammonia to form carbamoyl phosphate.
  Evidence for the pathway: by sequence model
Step 2 of 3: Aspartate carbamoyltransferase catalytic subunit, gene pyrB (MT1424), UniProt P9WIT6, EC 2.1.3.2
  carbamoyl phosphate + L-aspartate = N-carbamoyl-L-aspartate + phosphate + H(+) [RHEA:20013]
  Evidence for the pathway: by sequence model
Step 3 of 3: Dihydroorotase, gene pyrC (MT1425), UniProt P9WHL2, EC 3.5.2.3
  (S)-dihydroorotate + H2O = N-carbamoyl-L-aspartate + H(+) [RHEA:24296]
  Cofactors: Zn(2+)
  Evidence for the pathway: by sequence model

Sub-pathway: orotate from (S)-dihydroorotate (quinone route)
Step 1 of 1: Dihydroorotate dehydrogenase (quinone), gene pyrD (MT2197), UniProt P9WHL0, EC 1.3.5.2
  (S)-dihydroorotate + a quinone = orotate + a quinol [RHEA:30187]
  Cofactors: FMN
  Location: Cell membrane; Peripheral membrane protein

Sub-pathway: UMP from orotate
Step 1 of 2: Orotate phosphoribosyltransferase, gene pyrE (MT0395), UniProt P9WHK8, EC 2.4.2.10
  orotidine 5'-phosphate + diphosphate = orotate + 5-phospho-alpha-D-ribose 1-diphosphate [RHEA:10380]
  Cofactors: Mg(2+)
  Evidence for the pathway: by sequence model
Step 2 of 2: Orotidine 5'-phosphate decarboxylase, gene pyrF (MT1429), UniProt P9WIU2, EC 4.1.1.23
  orotidine 5'-phosphate + H(+) = UMP + CO2 [RHEA:11596]
